EC 4.1.2.51: 2-dehydro-3-deoxy-D-gluconate aldolase (BRENDA)
Reaction: 2-dehydro-3-deoxy-D-gluconate = pyruvate + D-glyceraldehyde
Class: Lyases > Carbon-carbon lyases > Aldehyde-lyases
Synonyms: KDG-specific aldolase, KDGA, Pto1279
BRENDA pathways: Entner Doudoroff pathway; sulfated glycosaminoglycan metabolism
KEGG pathways: Microbial metabolism in diverse environments; Pentose phosphate pathway
MetaCyc pathways: 3,6-anhydro-alpha-L-galactopyranose degradation; 4-deoxy-L-threo-hex-4-enopyranuronate degradation; D-fructuronate degradation; D-galacturonate degradation I; D-glucosaminate degradation; Entner-Doudoroff pathway II (non-phosphorylative); Entner-Doudoroff pathway III (semi-phosphorylative); Entner-Doudoroff shunt

Protein:
- PTO1279 (Q6KZI8); Picrophilus torridus [Reher 2010]

Natural substrates and products:
- 2-dehydro-3-deoxy-D-gluconate -> pyruvate + D-glyceraldehyde (the enzyme from the archaeon Picrophilus torridus is involved in D-glucose and D-galactose catabolism via the nonphosphorylative variant of the Entner-Doudoroff pathway); Picrophilus torridus [Reher 2010]

Substrates and products:
- 2-dehydro-3-deoxy-D-galactonate -> pyruvate + D-glyceraldehyde; Picrophilus torridus [Reher 2010]
- 2-dehydro-3-deoxy-D-galactonate <=> pyruvate + D-glyceraldehyde (the enzyme shows substrate promiscuity, as measured in the direction of aldol synthesis. The enzyme catalyzes the formation of both 2-dehydro-3-deoxy-D-gluconate and its C-4 epimer 2-keto-3-deoxygalactonate from D- or L-glyceraldehyde and pyruvate at a similar ratio, indicating lack of stereospecific control in formation and cleavage of 2-dehydro-3-deoxy-D-gluconate and 2-dehydro-3-deoxy-D-galactonate); Picrophilus torridus [Reher 2010]
- 2-dehydro-3-deoxy-D-gluconate -> pyruvate + D-glyceraldehyde (highly specific for 2-dehydro-3-deoxy-D-gluconate with up to 2000fold-higher catalytic efficiency compared to 2-dehydro-3-deoxy-6-phosphogluconate); Picrophilus torridus [Reher 2010]
- 2-dehydro-3-deoxy-D-gluconate 6-phosphate -> pyruvate + D-glyceraldehyde 3-phosphate (highly specific for 2-dehydro-3-deoxy-D-gluconate with up to 2000fold-higher catalytic efficiency compared to 2-dehydro-3-deoxy-6-phosphogluconate); Picrophilus torridus [Reher 2010]

KM:
- 0.3 mM for 2-dehydro-3-deoxy-D-gluconate (pH 6.2, 60°C, enzyme purified from Picrophilus torridus); Picrophilus torridus [Reher 2010]
- 0.4 mM for 2-dehydro-3-deoxy-D-gluconate (pH 6.2, 60°C, recombinant enzyme); Picrophilus torridus [Reher 2010]
- 2.5 mM for 2-dehydro-3-deoxy-D-gluconate 6-phosphate (pH 6.2, 60°C, recombinant enzyme); Picrophilus torridus [Reher 2010]
- 2.7 mM for pyruvate (pH 6.2, 60°C); Picrophilus torridus [Reher 2010]
- 4.6 mM for D-glyceraldehyde (pH 6.2, 60°C); Picrophilus torridus [Reher 2010]
- 8 mM for 2-dehydro-3-deoxy-D-gluconate 6-phosphate (pH 6.2, 60°C, enzyme purified from Picrophilus torridus); Picrophilus torridus [Reher 2010]

kcat:
- 0.34 s-1 for 2-dehydro-3-deoxy-D-gluconate 6-phosphate (pH 6.2, 60°C, enzyme purified from Picrophilus torridus); Picrophilus torridus [Reher 2010]
- 0.36 s-1 for 2-dehydro-3-deoxy-D-gluconate 6-phosphate (pH 6.2, 60°C, recombinant enzyme); Picrophilus torridus [Reher 2010]
- 24.2 s-1 for 2-dehydro-3-deoxy-D-gluconate (pH 6.2, 60°C, recombinant enzyme); Picrophilus torridus [Reher 2010]
- 26.7 s-1 for 2-dehydro-3-deoxy-D-gluconate (pH 6.2, 60°C, enzyme purified from Picrophilus torridus); Picrophilus torridus [Reher 2010]

kcat/KM:
- 0.04 mM-1 s-1 for 2-dehydro-3-deoxy-D-gluconate 6-phosphate (pH 6.2, 60°C, enzyme purified from Picrophilus torridus); Picrophilus torridus [Reher 2010]
- 0.14 mM-1 s-1 for 2-dehydro-3-deoxy-D-gluconate 6-phosphate (pH 6.2, 60°C, recombinant enzyme); Picrophilus torridus [Reher 2010]
- 52 mM-1 s-1 for 2-dehydro-3-deoxy-D-gluconate (pH 6.2, 60°C, recombinant enzyme); Picrophilus torridus [Reher 2010]
- 89 mM-1 s-1 for 2-dehydro-3-deoxy-D-gluconate (pH 6.2, 60°C, enzyme purified from Picrophilus torridus); Picrophilus torridus [Reher 2010]

Specific activity:
- 48 µmol/min/mg (pH 6.2, 60°C, substrate: 2-dehydro-3-deoxy-D-gluconate); Picrophilus torridus [Reher 2010]

Function:
- physiological function (the enzyme is involved in the nonphosphorylative variant of the EntnerDoudoroff pathway); Picrophilus torridus [Reher 2010]

Subunits:
- homotetramer (4 * 32000, SDS-PAGE); Picrophilus torridus [Reher 2010]

Molecular weight:
- 120000 Da (gel filtration); Picrophilus torridus [Reher 2010]
- 32000 Da (4 * 32000, SDS-PAGE); Picrophilus torridus [Reher 2010]

pH optimum:
- 5.5; Picrophilus torridus [Reher 2010]
- 6.2 (assay at); Picrophilus torridus [Reher 2010]

pH range:
- 4.5-7.5 (pH 4.5: 50% of maximal activity, pH 7.5: about 50% of maximal activity); Picrophilus torridus [Reher 2010]

Temperature optimum:
- 60 °C (assay at); Picrophilus torridus [Reher 2010]
- 65 °C; Picrophilus torridus [Reher 2010]

Thermal stability:
- 70 °C (2 h, stable); Picrophilus torridus [Reher 2010]
- 80 °C (half-life: 20 min); Picrophilus torridus [Reher 2010]
- 90 °C (half-life: 15 min); Picrophilus torridus [Reher 2010]

Cloning:
- expression in Escherichia coli; Picrophilus torridus [Reher 2010]

Names used:
- KDG-specific aldolase; Picrophilus torridus [Reher 2010]
- KDGA; Picrophilus torridus [Reher 2010]
- Pto1279; Picrophilus torridus [Reher 2010]

References:
[Reher 2010] Reher, M.; Fuhrer, T.; Bott, M.; Schoenheit, P. The nonphosphorylative Entner-Doudoroff pathway in the thermoacidophilic euryarchaeon Picrophilus torridus involves a novel 2-keto-3-deoxygluconate-specific aldolase (2010), J. Bacteriol., 192, 964-974.